Caption: Pathway of eIF5A modification and experimental strategy. A, hypusine formation and inhibition. DHS catalyzes aminobutyl transfer from spermidine onto the ɛ-amino group of lysine-50 of human eIF5A using NAD+ as cofactor, yielding deoxyhypusine (Dhp). DOHH hydroxylates Dhp to hypusine (Hpu) in an Fe(II)-dependent reaction using molecular oxygen. The spermidine analog GC7 (N1-guanyl-1,7-diaminoheptane) inhibits DHS. The drugs ciclopirox (CPX; 6-cyclohexyl-1-hydroxy-4-methyl-(1H)-pyrid-2-one) and deferiprone (DEF; 1,2-dimethyl-3-hydroxypyridin-4-one) inhibit DOHH (). B, strategy for identification of CPX- and DEF-dependent proteins.
Paper: Blocking eIF5A Modification in Cervical Cancer Cells Alters the Expression of Cancer-Related Genes and Suppresses Cell Proliferation. Elisabeth Mémin, et al. Cancer Res. ;74(2):552-562. PMC4745653, Figure 1
Pathway figure: Pathway of eIF5A modification and experimental strategy
